Organism: Homo sapiens

Regulation collected from pathway and interaction resources:
FURIN (Furin) acts on [this gene product] [HPRD, HPRD-phos; PMID 11416205]
LEF1 (Lymphoid enhancer-binding factor 1) induces transcription of [this gene product] [ExTRI, NTNU.Curated, RegNetwork, TRED, TRRUST, DoRothEA confidence A; PMID 12039047]
Cleavage at Arg159 by FURIN [HPRD; PMID 11416205]
Binding partners, no direction known: ATP6V0C [InnateDB, IntAct; PMID 25416956, 31515488]; CYB561 [HuRI, IntAct; PMID 25416956, 32296183]; DOLK [HuRI, IntAct; PMID 25416956, 32296183]; [this gene product] [HINT, HPRD; PMID 14656435, 36765055, 10484778]; EMP3 [HuRI, IntAct; PMID 25416956, 31515488, 32296183]; GIMAP5 [HuRI, IntAct; PMID 25416956, 32296183]; LEPROTL1 [HuRI, IntAct; PMID 31515488, 32296183]; MAL [HuRI, IntAct; PMID 25416956, 31515488, 32296183]; NIPAL3 [HuRI, IntAct; PMID 25416956, 31515488, 32296183]; PLN [HINT, HuRI, IntAct; PMID 25910212, 24722188, 25416956, 31515488, 32296183]; SEC22A [HuRI, IntAct; PMID 25416956, 31515488, 32296183]

Intercellular roles and location: adhesion, cell adhesion, cell surface, cell surface ligand, extracellular, intracellular, ligand, plasma membrane, secreted, transmembrane, transmembrane predicted

Target: EDA
Identifier: Q92838
Protein name: Ectodysplasin-A